Source: MetaCyc pathway diagram

Processes:
1. lys + ATP + a tRNALys => an L-lysyl-[tRNALys] + AMP + diphosphate
   catalysed by: LysS (inhibited by cadaverine, Zn2+); LysU (needs or is activated by Mg2+) (inhibited by Zn2+)
2. trp + ATP + a tRNATrp => an L-tryptophanyl-[tRNATrp] + AMP + diphosphate
   catalysed by: TrpS (needs or is activated by Mg2+) (inhibited by tryptophanhydroxamate, indolmycin)
3. val + ATP + a tRNAVal => an L-valyl-[tRNAVal] + AMP + diphosphate
   catalysed by: ValS
4. a tRNAAla + ATP + ala => AMP + diphosphate + an L-alanyl-[tRNAAla]
   catalysed by: AlaS (needs or is activated by Zn2+) (inhibited by o-phenanthroline)
5. gln + ATP + a tRNAGln => an L-glutaminyl-[tRNAGln] + diphosphate + AMP
   catalysed by: GlnS (inhibited by glutaminyl-β-ketophosphonate-adenosine); GlnS
6. leu + ATP + a tRNALeu => diphosphate + AMP + an L-leucyl-[tRNALeu]
   catalysed by: LeuS
7. asn + ATP + tRNAAsn => AMP + diphosphate + an L-asparaginyl-[tRNAAsn]
   catalysed by: AsnS
8. ATP + a tRNAHis + his => AMP + diphosphate + an L-histidyl-[tRNAHis]
   catalysed by: HisS (needs or is activated by Mg2+) (inhibited by histidinol)
9. thr + a tRNAThr + ATP => diphosphate + an L-threonyl-[tRNAThr] + AMP
   catalysed by: ThrS (needs or is activated by Zn2+) (inhibited by borrelidin)
10. ATP + arg + a tRNAArg => AMP + diphosphate + an L-arginyl-[tRNAArg]
   catalysed by: ArgS (needs or is activated by Mg2+) (inhibited by diphosphate, L-canavanine, AMP, L-homoarginine)
11. ATP + a tRNATyr + tyr => an L-tyrosyl-[tRNATyr] + AMP + diphosphate
   catalysed by: TyrS (inhibited by dATP)
12. asp + tRNAasp + ATP => AMP + an L-aspartyl-[tRNAasp] + diphosphate
   catalysed by: AspRS1; AspRS2; AspS (inhibited by 5'-O-[N-(L-aspartyl)sulfamoyl]adenosine, (L-aspartyl)adenylate, aspartyl-phosphonate-adenosine)
13. ATP + a tRNAIle + ile => an L-isoleucyl-[tRNAIle] + AMP + diphosphate
   catalysed by: IleS (needs or is activated by Zn2+) (inhibited by isoleucine tetrazole, 2-iodo-L-isoleucine-NHSO2-AMP, pseudomonic acid A)
14. met + elongator tRNAMet + ATP => diphosphate + an L-methionyl-[elongator tRNAMet] + AMP
   catalysed by: MetG
15. met + initiator tRNAMet + ATP => diphosphate + an L-methionyl-[initiator tRNAMet] + AMP
   catalysed by: MetG (needs or is activated by Mg2+, Zn2+) (inhibited by adenosine)
16. a tRNAser + ser + ATP => an L-seryl-[tRNAser] + diphosphate + AMP
   catalysed by: SerS; SerS (needs or is activated by Mg2+) (inhibited by serine methyl ester, serinamide, serine hydroxamate)
17. ATP + glu + a tRNAglu => AMP + an L-glutamyl-[tRNAGlu] + diphosphate
   catalysed by: GltX; GltX (needs or is activated by Mg2+, Zn2+) (inhibited by 5'-O-[N-(L-glutamyl)-sulfamoyl] adenosine, glutamyl-β-ketophosphonate-adenosine)
18. ATP + gly + a tRNAGly => AMP + a glycyl-[tRNAGly] + diphosphate
   catalysed by: GlyRS (GlyS, GlyQ)
19. a tRNACys + ATP + cys => an L-cysteinyl-[tRNACys] + AMP + diphosphate
   catalysed by: CysS
20. ATP + a tRNAPro + pro => an L-prolyl-[tRNAPro] + diphosphate + AMP
   catalysed by: ProS
21. a tRNAPhe + phe + ATP => an L-phenylalanyl-[tRNAPhe] + diphosphate + AMP
   catalysed by: PheRS (PheT, PheS) (needs or is activated by Mg2+) (inhibited by N-benzylbenzamidine, 2-phenylacetamidine, benzyl alcohol, benzylguanidine, Zn2+, phenyl-thiazolylurea-sulfonamides, phenylalaninol, 3-phenylpropanoate)

Pathway name: tRNA charging

Identifier: TRNA-CHARGING-PWY
